Signed pathway graph from BioCarta. Organism: Homo sapiens.

DSP activates or gives rise to (+) MAPK
DSP promotes (+) degradation (process)
MAPK activates or gives rise to (+) MAPK
MAPK activates transcription of (+) DSP

Genes (1): DSP

Pathway: regulation of map kinase pathways through dual specificity phosphatases